Reactions of a pathway with the enzymes measured for them
1. O2 + 2-Oxoglutarate + Proclavaminic acid <-> 2 H2O + CO2 + Succinate + Dihydroclavaminic acid
2. O2 + 2-Oxoglutarate + Dihydroclavaminic acid <-> 2 H2O + CO2 + Succinate + Clavaminic acid
3. O2 + 2-Oxoglutarate + Deoxyguanidinoproclavaminic acid <-> CO2 + Succinate + Guanidinoproclavaminic acid
4. O2 + 2-Oxoglutarate + Deoxyguanidinoproclavaminic acid <-> H2O + CO2 + Succinate + Guanidinoproclavaminic acid
5. D-Glyceraldehyde 3-phosphate + L-Arginine <-> Phosphate + L-N2-(2-Carboxyethyl)arginine
6. Pyruvate + Arginine <-> L-N2-(2-Carboxyethyl)arginine
7. Clavaminic acid <-> Clavulanate-9-aldehyde
8. H2O + Guanidinoproclavaminic acid <-> Urea + Proclavaminic acid
9. ATP + L-N2-(2-Carboxyethyl)arginine <-> Diphosphate + AMP + Deoxyguanidinoproclavaminic acid
10. Clavulanate-9-aldehyde <-> Clavulanic acid

Pathway: Clavulanic acid biosynthesis (SABIO-RK).